Compound: Icosatrienoic acid
KEGG compound C16522
Also called: Eicosatrienoic acid; ETA; 11,14,17-Icosatrienoic acid; (11Z,14Z,17Z)-Icosa-11,14,17-trienoic acid; 11,14,17-Eicosatrienoic acid; (11Z,14Z,17Z)-Eicosa-11,14,17-trienoic acid

## Properties
- Formula: C20H34O2
- Exact mass: 306.2559
- Mol weight: 306.48

## Reactions
- (11Z,14Z,17Z)-Icosatrienoyl-CoA + H2O <=> CoA + Icosatrienoic acid (R08192, EC 3.1.2.-)

## Pathways
- Biosynthesis of unsaturated fatty acids (map01040)

## Classification
- Lipids > FA  Fatty acyls > FA01 Fatty Acids and Conjugates > FA0103 Unsaturated fatty acids > Polyunsaturated fatty acids

## Cross-references
- CAS: 17046-59-2
- PubChem: 51090851
- ChEBI: 53460
- LIPIDMAPS: LMFA01030378
- J-GLOBAL: J323.446K
